Pathway: methylglyoxal degradation
Organism: Shewanella pealeana (strain ATCC 700345 / ANG-SQ1)

Class: Secondary metabolite metabolism

Sub-pathway: (R)-lactate from methylglyoxal
Step 2 of 2: Hydroxyacylglutathione hydrolase, gene gloB (Spea_2406), UniProt A8H589, EC 3.1.2.6
  an S-(2-hydroxyacyl)glutathione + H2O = a 2-hydroxy carboxylate + glutathione + H(+) [RHEA:21864]
  Cofactors: Zn(2+)
  Evidence for the pathway: by sequence model
